MNXR161361: Phospholipid: diacylglycerol acyltransferase (16:1(9Z)/16:1(9Z)/18:3(6Z,9Z,12Z))

Reaction: 1-18:1(9Z)-2-lysophosphatidylcholine (MNXM1091652) + Triacylglycerol (16:1(9Z)/16:1(9Z)/18:3(6Z,9Z,12Z)) (MNXM1094198) = Phosphatidylcholine(18:1(9Z)/18:3(6Z,9Z,12Z)) (MNXM1093768) + 1,2-Diacyl-sn-glycerol (dihexadec-9-enoyl, n-C16:1) (MNXM3774)
Not balanced or not checked.
Compounds:
- 1-18:1(9Z)-2-lysophosphatidylcholine (MNXM1091652; biggM:1agpc181)
- Triacylglycerol (16:1(9Z)/16:1(9Z)/18:3(6Z,9Z,12Z)) (MNXM1094198; biggM:tag1619Z1619Z183n6)
- Phosphatidylcholine(18:1(9Z)/18:3(6Z,9Z,12Z)) (MNXM1093768; biggM:pc1819Z183n6)
- 1,2-Diacyl-sn-glycerol (dihexadec-9-enoyl, n-C16:1) (MNXM3774; biggM:12dgr161), C35H64O5, charge 0, SMILES CCCCCCC=CCCCCCCCC(=O)OCC(CO)OC(=O)CCCCCCCC=CCCCCCC

The same reaction in each source database:
- BiGG PLDAGAT_HDE_HDE_GLNA_PC_6_c (Phospholipid: diacylglycerol acyltransferase (16:1(9Z)/16:1(9Z)/18:3(6Z,9Z,12Z))): 1-18:1(9Z)-2-lysophosphatidylcholine + Triacylglycerol (16:1(9Z)/16:1(9Z)/18:3(6Z,9Z,12Z)) = 1,2-Diacyl-sn-glycerol (dihexadec-9-enoyl, n-C16:1) + Phosphatidylcholine(18:1(9Z)/18:3(6Z,9Z,12Z))
